# Golgi apparatus;Nuclear bodies
Organism: Homo sapiens
Source: HPA subcellular, additional location

Members (3):
- GIPC3, METTL3, SRCAP